Compound: Aeroplysinin 1
KEGG compound C17099

## Properties
* Formula: C9H9Br2NO3
* Exact mass: 336.8949
* Mol weight: 338.98

## Cross-references
* CAS: 28656-91-9
* PubChem: 96023572
* ChEBI: 80925
* KNApSAcK: C00038366
* J-GLOBAL: J17.043G
